Organism: Variovorax paradoxus (strain S110)

Member: Cobyric acid synthase, gene cobQ (Vapar_2565), UniProt C5CKN7
  Function: Catalyzes amidations at positions B, D, E, and G on adenosylcobyrinic A,C-diamide. NH(2) groups are provided by glutamine, and one molecule of ATP is hydrogenolyzed for each amidation.
  Evidence for the pathway: by sequence model

Sub-pathway: cob(II)yrinate a,c-diamide from sirohydrochlorin (anaerobic route)
Step 6 of 10: Cobalt-precorrin-5B C(1)-methyltransferase, gene cbiD (Vapar_1021), UniProt C5CPF1, EC 2.1.1.195
  Co-precorrin-5B + S-adenosyl-L-methionine = Co-precorrin-6A + S-adenosyl-L-homocysteine [RHEA:26285]
  Function: Catalyzes the methylation of C-1 in cobalt-precorrin-5B to form cobalt-precorrin-6A.
  Evidence for the pathway: by sequence model

Pathway: adenosylcobalamin biosynthesis (cofactor biosynthesis) in Variovorax paradoxus (strain S110).
